EC 4.1.1.15: glutamate decarboxylase (BRENDA) (part 7 of 9)
Reaction: L-glutamate = 4-aminobutanoate + CO2

Le Vo, T.D.; Ko, J.S.; Park, S.J.; Lee, S.H.; Hong, S.H. Efficient gamma-aminobutyric acid bioconversion by employing synthetic complex between glutamate decarboxylase and glutamate/GABA antiporter in engineered Escherichia coli (2013), J. Ind. Microbiol. Biotechnol., 40, 927-933.
Organisms: Escherichia coli
Protein: genes gadA and gadB
Natural substrates and products: L-glutamate -> 4-aminobutanoate + CO2
Specific activity: 4-aminobutanoate concentrations of 4.34-5.65 g/l in engineered Escherichia coli expressing enzymes GadA or GadB with antiporter GadC from different constructs, pH 6.2, 37°C
Variants: construction of a synthetic protein complex to improve the 4-aminobutanoate conversion in engineered Escherichia coli strain XL1-Blue, by assembling a single protein-protein interaction domain SH3 to the glutamate decarboxylase (GadA and GadB) and attaching a cognate peptide ligand to the glutamate/4-aminobutanoate antiporter (GadC) at the N-terminus, C-terminus, and the 233rd amino acid residue
pH optimum: 6.2 (assay at)
Temperature optimum: 37 °C (assay at)
Cloning: genes gadA and gadB, co-overexpression of the enzyme fused to a protein-protein interaction domain SH3 in Escherichia coli strain XL1-Blue with gene gadC encoding an antiporter
Names used: GadA; GadB

De Biase, D.; Pennacchietti, E. Glutamate decarboxylase-dependent acid resistance in orally acquired bacteria: function, distribution and biomedical implications of the gadBC operon (2012), Mol. Microbiol., 86, 770-786.
Organisms: Escherichia coli, Listeria monocytogenes, Levilactobacillus brevis, Levilactobacillus brevis ATCC 367, Levilactobacillus brevis FO12005
Protein: gene gadB [Escherichia coli, Listeria monocytogenes]; gadB (A9ZM78), LVIS_0079 (Q03U69) (gadB (A9ZM78): single gene gadB; LVIS_0079 (Q03U69): LVIS_0079; gene gadB) [Levilactobacillus brevis]; LVIS_0079 (Q03U69) (LVIS_0079; gene gadB) [Levilactobacillus brevis ATCC 367]; gadB (A9ZM78) (single gene gadB) [Levilactobacillus brevis FO12005]
Natural substrates and products: L-glutamate -> 4-aminobutanoate + CO2 [Escherichia coli, Listeria monocytogenes, Levilactobacillus brevis, Levilactobacillus brevis ATCC 367, Levilactobacillus brevis FO12005]
Substrates and products: L-glutamate -> 4-aminobutanoate + CO2 (the alpha-carboxyl group, leaving as CO2, is replaced by a cytoplasmic proton, yielding 4-aminobutanoate) [Listeria monocytogenes, Levilactobacillus brevis, Levilactobacillus brevis FO12005]; L-glutamate -> 4-aminobutanoate + CO2 (the alpha-carboxyl group, leaving as CO2, is thus replaced by a cytoplasmic proton, yielding 4-aminobutanoate) [Escherichia coli, Levilactobacillus brevis, Levilactobacillus brevis ATCC 367]
Cofactors: pyridoxal 5'-phosphate (dependent on) [Escherichia coli, Listeria monocytogenes, Levilactobacillus brevis]
Metals and ions: Cl- (acts as positive allosteric modulators of GadB) [Escherichia coli]
Function: evolution (clustal X-generated dendrogram of bacterial glutamate decarboxylases, overview) [Escherichia coli, Listeria monocytogenes, Levilactobacillus brevis]; absence of a His residue near the C-terminus in Lactobacillus brevis GadB homologue LVIS_0079 [Levilactobacillus brevis]; at neutral pH the enzyme is in a compact conformation with access to the active site precluded by steric hindrance of some structural elements, a sequence of events lead to the conversion of GadB from the inactive into the active form and vice versa, structural determinants responsible for pH-dependent intracellular activation of GadB, overview. In its inactive form GadB has (i) the N-terminal residues 1-14 of each subunit mainly involved in dimerization and hexamerization, (ii) the C-terminal residues 452-466 ordered and protruding into the active site (with residues His465 and Thr466), like a plug, thus occupying the binding site of the physiological substrate glutamate, (iii) the beta-hairpin 300-313 contacting the C-terminal tail of the other subunit in the dimer as to hold it in place, structure comparisons, overview [Escherichia coli]; physiological function (the glutamate-dependent acid resistance (GDAR) system is by far the most potent acid resistance system in commensal and pathogenic Escherichia coli and requires the activity of intracellular glutamate decarboxylase GadB performing a proton-consuming decarboxylation reaction and the cognate antiporter GadC, which performs the glutamate/in/gamma-aminobutyrate/out electrogenic antiport, overview) [Escherichia coli]; physiological function (the glutamate-dependent acid resistance (GDAR) system is by far the most potent acid resistance system in commensal and pathogenic Listeria monocytogenes and requires the activity of intracellular glutamate decarboxylase GadB performing a proton-consuming decarboxylation reaction and the cognate antiporter GadC, which performs the glutamate/in/gamma-aminobutyrate/out electrogenic antiport, overview) [Listeria monocytogenes]
Expression: up-regulated (expression of the gadBC operon increases under conditions of respiratory stress) [Escherichia coli]
Subunits: hexamer (GadB is a trimer of dimers, in which monomers from each dimer belong to different layers, structure comparisons, overview) [Escherichia coli]; tetramer (Lactobacillus brevis IFO12005 is dimeric in the inactive form and tetrameric in the active form) [Levilactobacillus brevis]
Crystal structure: enzyme hexamer X-ray diffraction structure determination and analysis at pH 4.6 and pH 7.6 [Escherichia coli]
Names used: GadB [Escherichia coli, Listeria monocytogenes, Levilactobacillus brevis]

Lee, E.; Kim, H.; Kim, D.; Kim, Y.; Nam, S.; Kim, B.; Jeon, S. Gene expression and characterization of thermostable glutamate decarboxylase from Pyrococcus furiosus (2013), Biotechnol. Bioprocess Eng., 18, 375-381 .
Organisms: Pyrococcus furiosus
Protein: mfnA (Q8U1P6)
Substrates and products: L-glutamate -> 4-aminobutanoate + CO2 (the enzyme also catalyzes the decarboxylation of L-aspartate with slightly higher efficiency. No activity with D-glutamate)
Cofactors: pyridoxal 5'-phosphate (the enzyme contains pyridoxal 5'-phosphate)
Metals and ions: CaCl2 (activity is dependent on various salts, such as CaCl2, NaCl, KCl, and NaBr, with an optimum concentration of 400 mM); KCl (activity is dependent on various salts, such as CaCl2, NaCl, KCl, and NaBr, with an optimum concentration of 400 mM); NaBr (activity is dependent on various salts, such as CaCl2, NaCl, KCl, and NaBr, with an optimum concentration of 400 mM); NaCl (activity is dependent on various salts, such as CaCl2, NaCl, KCl, and NaBr, with an optimum concentration of 400 mM)
KM: 2.22 mM for L-glutamate (pH 6.0, 75°C)
kcat: 1.43 s-1 for L-glutamate (pH 6.0, 75°C)
kcat/KM: 0.64 mM-1 s-1 for L-glutamate (pH 6.0, 75°C)
Subunits: monomer (1 * 410000, SDS-PAGE)
Molecular weight: 40000 Da (gel filtration); 41000 Da (SDS-PAGE)
pH optimum: 6
pH range: 4-7.5 (pH 4.0: about 40% of maximal activity, pH 7.5: about 45% of maximal activity)
Temperature optimum: 75 °C
Temperature range: 40-85 °C (40°C: about 50% of maximal activity, 85°C: about 50% of maximal activity)
Thermal stability: 90 °C (half-life: 60 min)
Cloning: expression in Escherichia coli (DE3)
Application: synthesis (can be used as an industrially effective tool for the synthesis of gamma-aminobutyric acid)
Names used: PF1159; PfGAD

Okai, N.; Takahashi, C.; Hatada, K.; Ogino, C.; Kondo, A. Disruption of pknG enhances production of gamma-aminobutyric acid by Corynebacterium glutamicum expressing glutamate decarboxylase (2014), AMB Express, 4, 20 .
Organisms: Escherichia coli
Protein: gadB (A5YKJ2)
Natural substrates and products: L-glutamate -> 4-aminobutanoate + CO2
Substrates and products: L-glutamate -> 4-aminobutanoate + CO2 (alpha-decarboxylation)
Cofactors: pyridoxal 5'-phosphate
Variants: the Escherichia coli glutamate decarboxylase is expressed in Corynebacterium glutamicum for production of gamma-aminobutyric acid (GABA), a building block of the biodegradable plastic polyamide 4. Disruption of gene pknG, encoding serine/threonine protein kinase G (EC 2.7.11.1), enhances recombinant production of gamma-aminobutyric acid through reduction of the 2-oxoglutarate dehydrogenase complex (ODHC) activity regulation, PknG catalyzes the phosphorylation of OdhI, a 15 kDa subunit of ODHC, which reverses the inhibition of the ODHC activity. Strain GAD produces 13.06 g/l of GABA in 120 hours, consuming 83.62 g/l of glucose, strain GADDELTApknG produces 0.272 g/l of GABA in 120 hours, consuming less glucose
Cloning: gene gadB, recombinant expression in Corynebacterium glutamicum strain ATCC 13032 with or without gene pknG knockout
Names used: GAD B; GadB

Zhao, A.; Hu, X.; Li, Y.; Chen, C.; Wang, X. Extracellular expression of glutamate decarboxylase B in Escherichia coli to improve gamma-aminobutyric acid production (2016), AMB Express, 6, 55 .
Organisms: Escherichia coli, Escherichia coli K-12 / W3110
Protein: gadB (P69910) [Escherichia coli, Escherichia coli K-12 / W3110]
Variants: production method optimization, overexpression of Escherichia coli gene gadB in strain BL21(DE3), overview. Some GadB proteins overexpressed in BL21(DE3)/pET20b-pelB-gadB might not be functional. The highest extracellular GadB activity (1.39 U/mL) is found in BL21(DE3)/pET20b-torAgadB with 0.7 mM IPTG induction [Escherichia coli]
pH optimum: 4.6 [Escherichia coli]
Temperature optimum: 37 °C (assay at) [Escherichia coli]
Thermal stability: 37 °C (recombinant enzyme in Escherichia coli cells, pH 4.6, loss of 50% activity after 3 h, of 70% activity after 12 h, and of 80% activity after 36 h) [Escherichia coli]; 50 °C (recombinant enzyme in Escherichia coli cells, pH 4.6, loss of about 70% activity after 3 h, of over 80% activity after 12 h, and of over 90% activity after 36 h) [Escherichia coli]; 100 °C (purified recombinant enzyme inactivation after 10 min boiling) [Escherichia coli]
Cloning: gene gabB, recombinant expression in Escherichia coli strain BL21(DE3), intracellular and extracellular expression of GadB from BL21(DE3)/pET20b-gadB, BL21(DE3)/pET20b-pelBgadB, and BL21(DE3)/pET20b-torA-gadB, subcloning in Escherichia coli strain JM109 [Escherichia coli]
Names used: GadB [Escherichia coli]; glutamate decarboxylase B [Escherichia coli]

Shi, F.; Luan, M.; Li, Y. Ribosomal binding site sequences and promoters for expressing glutamate decarboxylase and producing gamma-aminobutyrate in Corynebacterium glutamicum (2018), AMB Express, 8, 61 .
Organisms: Escherichia coli
Protein: A0A0J2E2M6, A0A2Y0HLE8
Natural substrates and products: L-glutamate -> 4-aminobutanoate + CO2
Cofactors: pyridoxal 5'-phosphate
Variants: expression of gadB2 produced more GABA in Corynebacterium glutamicum than expression of gadB1. Construction of gadB2 expression strains under different RBS sequence and promoters (tacM, sglB, hmp, ilvE, cg1417, gapA, dtsR, tuf, cspB, odhL, uspA, gdh, sod, and pqo), engineering of RBS sequence and promoter, evaluation of GABA production, overview. In recombinant Corynebacterium glutamicum, the optimal pH for cell growth and Glu biosynthesis is about 7.0, whereas that for GAD activity and conversion of Glu to GABA is 5.0-6.0
pH optimum: 5 (assay at)
Temperature optimum: 37 °C (assay at)
Cloning: gene gadB1, recombinant expression in Corynebacterium glutamicum strain SH, subcloning in Escherichia coli strain JM109; gene gadB2, recombinant expression in Corynebacterium glutamicum strain SH, subcloning in Escherichia coli strain JM109. Construction of gadB2 expression strains under different RBS sequence and promoter, expression of gadB2 with bicistronic expression cassette, overview
Names used: GAD; GADB1; gadB2

Choi, J.; Lee, S.; Linares-Pasten, J.A.; Nilsson, L. Study on oligomerization of glutamate decarboxylase from Lactobacillus brevis using asymmetrical flow field-flow fractionation (AF4) with light scattering techniques (2018), Anal. Bioanal. Chem., 410, 451-458 .
Organisms: Levilactobacillus brevis, Levilactobacillus brevis DSM 1269
Protein: A0A1U9Y677 (the protein sequence is identical to the LbGadB of the strain ATCC 367) [Levilactobacillus brevis, Levilactobacillus brevis DSM 1269]
Natural substrates and products: L-glutamate -> 4-aminobutanoate + CO2 [Levilactobacillus brevis, Levilactobacillus brevis DSM 1269]
Cofactors: pyridoxal 5'-phosphate [Levilactobacillus brevis]
Function: structure molecular modeling [Levilactobacillus brevis]
Subunits: dimer (2 * 54500, recombinant enzyme, SDS-PAGE) [Levilactobacillus brevis]; hexamer [Levilactobacillus brevis]; asymmetrical flow field-flow fractionation (AF4) provides molecular weight (MW) (or size)-based separation of dimer, hexamer, and aggregates of LbGadB, molecular modeling [Levilactobacillus brevis]
Molecular weight: asymmetrical flow field-flow fractionation (AF4) coupled with UV/Vis, multi-angle light scattering (MALS), and differential refractive index (dRI) detectors (AF4-UV-MALS-dRI) is employed for analysis of glutamate decarboxylase molecular weight and aggregation [Levilactobacillus brevis]; 110000 Da (dimeric enzyme, AF4-UV-MALS-dRI and molecular modeling) [Levilactobacillus brevis]; 330000 Da (hexameric enzyme, molecular modeling) [Levilactobacillus brevis]; 350000 Da (hexameric enzyme, AF4-UV-MALS-dRI) [Levilactobacillus brevis]
Stability: the hexameric form of LbGadB is most stable at pH 6 and in presence of NaCl or KCl [Levilactobacillus brevis]
Cloning: gene gad, DNA and amino acid sequence determination and analysis, the protein sequence is identical to the LbGadB of the strain ATCC 367, recombinant expression of His-tagged enzyme in Escherichia coli strain Origami 2 (DE3) [Levilactobacillus brevis]
Purification: recombinant His-tagged enzyme of Escherichia coli strain Origami 2 (DE3) by nickel affinity chromatography and dialysis [Levilactobacillus brevis]
Names used: GAD [Levilactobacillus brevis]; LbGadB [Levilactobacillus brevis]

Xiong, Q.; Xu, Z.; Xu, L.; Yao, Z.; Li, S.; Xu, H. Efficient production of gamma-GABA using recombinant E. coli expressing glutamate decarboxylase (GAD) derived from eukaryote Saccharomyces cerevisiae (2017), Appl. Biochem. Biotechnol., 183, 1390-1400 .
Organisms: Saccharomyces cerevisiae, Saccharomyces cerevisiae NX-1
Natural substrates and products: L-glutamate -> 4-aminobutanoate + CO2 [Saccharomyces cerevisiae, Saccharomyces cerevisiae NX-1]
Cofactors: the cofactor of ScGAD is verified to be either pyridoxal 5'-phosphate (PLP) or pyridoxal. The optimal concentration of either cofactor is 50 mg/l. GAD requires a coenzyme for activity while inactive apo-GAD forms a GAD-PLP complex (holo-GAD) to obtain its activity [Saccharomyces cerevisiae]; pyridoxal 5'-phosphate [Saccharomyces cerevisiae]
KM: 11.4 mM for L-glutamate (pH 4.2, 37°C, recombinant enzyme) [Saccharomyces cerevisiae]
kcat: 0.537 s-1 for L-glutamate (pH 4.2, 37°C, recombinant enzyme) [Saccharomyces cerevisiae]
Variants: optimization of bioproduction of gamma-GABA using recombinant Escherichia coli expressing a GAD enzyme derived from eukaryote. The optimal medium for Escherichia coli-ScGAD cultivation and expression is 10 g/l lactose, 5 g/l glycerol, 20 g/l yeast extract, and 10 g/l sodium chloride, resulting in an activity of 55 U/ml medium, three times higher than that of using Luria-Bertani (LB) medium. The maximal concentration of gamma-GABA is 245 g/l whereas L-glutamic acid is near completely converted [Saccharomyces cerevisiae]
Subunits: x * 66000, recombinant His-tagged enzyme, SDS-PAGE, x * 65986, sequence calculation [Saccharomyces cerevisiae]
pH optimum: 4.2 [Saccharomyces cerevisiae]
Temperature optimum: 37 °C [Saccharomyces cerevisiae]
Cloning: gene gad, DNA and amino acid sequence determination and analysis, sequence comparisons, functional recombinant expression of soluble His-tagged enzyme in Escherichia coli strain BL21(DE3) [Saccharomyces cerevisiae]
Purification: recombinant His-tagged enzyme from Escherichia coli strain BL21(DE3) by nickel affinity chromatography and ultrafiltration, to homogeneity [Saccharomyces cerevisiae]
Names used: GAD [Saccharomyces cerevisiae]; ScGAD [Saccharomyces cerevisiae]

Astegno, A.; Capitani, G.; Dominici, P. Functional roles of the hexamer organization of plant glutamate decarboxylase (2015), Biochim. Biophys. Acta, 1854, 1229-1237 .
Organisms: Arabidopsis thaliana
Protein: GAD1 (Q42521)
Natural substrates and products: L-glutamate -> 4-aminobutanoate + CO2
Cofactors: Calmodulin (a unique feature of plant GAD is the presence of a calmodulin (CaM)-binding domain at its C-terminus. In plants, transient elevation of cytosolic Ca2+ in response to different types of stress is responsible for GAD activation via CaM); pyridoxal 5'-phosphate
Metals and ions: Ca2+ (in plants, transient elevation of cytosolic Ca2+ in response to different types of stress is responsible for GAD activation via calmodulin. Binding of Ca2+/CaM1 abolishes the dissociation of the AtGAD1 oligomer)
Function: evolution (the enzyme belongs to the fold type I family of PLP-enzymes); hexamerization strongly contributes to the stability of the enzyme. Plant GADs possess four conserved basic residues in their first 24 N-terminal amino acid region (H5,H15, R21, and R24 in AtGAD1). Two of the four residues (H15 and R24) are located at the interfaces between dimeric units; physiological function (compared to GADs from other organisms, plant GADs possess a unique feature, namely, the presence of a C-terminal calmodulin binding site (CaMBD). This characteristic confers plant GADs an additional regulatory mechanism by making them responsive to cytosolic calcium (Ca2+), thus revealing that at least two mechanisms exist, by which GAD activity can be stimulated in vitro and in vivo, namely, acidic pH and Ca2+/CaM. Transient elevation of cytosolic Ca2+ in response to different types of stress is responsible for GAD activation via CaM)
Variants: removal of the first 24 N-terminal residues of AtGAD1 dramatically affects oligomerization by producing a dimeric enzyme. The deleted mutant retains decarboxylase activity, highlighting the dimeric nature of the basic structural unit of AtGAD1. The dimeric mutant enzyme forms a stable hexamer in the presence of Ca2+/CaM1. Binding of Ca2+/CaM1 appears to restore the hexamer species, since the gel filtration profiles of the mutant AtGAD1-DELTA1-24-Ca2+/CaM1 complex shows the same elution volume of the AtGAD1-Ca2+/CaM1 complex across the entire pH range. The AtGAD1-DELTA1-24 enzyme shows decreased thermal stability compared with the wild-type form; R24A (site-directed mutagenesis of key residue Arg24 in the N-terminal domain to Ala prevents hexamer formation of enzyme AtGAD1 in solution. The dimeric mutant enzyme forms a stable hexamer in the presence of Ca2+/ CaM1)
Subunits: homodimer (the basic structural unit of AtGAD1 is a homodimer); homohexamer (hexamer composed of a trimer of dimers. Hexamerization strongly contributes to the stability of the enzyme); in solution AtGAD1 is in a dimer-hexamer equilibrium. Binding of Ca2+/CaM1 abolishes the dissociation of the AtGAD1 oligomer. The AtGAD1N-terminal domain is critical for maintaining the oligomeric state. Arg24 in the N-terminal domain is a key residue. The oligomeric state of AtGAD1 is highly responsive to a number of experimental parameters and may have functional relevance in vivo in the light of the biphasic regulation of AtGAD1 activity by pH and Ca2+/CaM1 in plant cells. Tryptic peptide mapping. Effect of pH on the dissociation of hexameric AtGAD1 in the pH range 6.0-8.0, overview. A flexible and exposed stretch spanning residues 1-24 is the minimum region required for assembly of hexamer
Molecular weight: 105000 Da (homodimeric enzyme, gel filtration and native PAGE); 110000 Da (truncated mutant enzyme AtGAD1-DELTA1-24, gel filtration); 342000 Da (homohexameric enzyme, gel filtration and native PAGE)
pH optimum: 5.8 (assay at)
Temperature optimum: 30 °C (assay at)
Thermal stability: 56 °C (truncated enzyme mutant AtGAD1-DELTA1-24, T50 value); 70 °C (wild-type enzyme, T50 value)
Crystal structure: purified recombinant enzyme, X-ray diffraction structure determination and analysis
Cloning: gene gad1, recombinant expression of wild-type and mutant enzymes in Escherichia coli strain BL21(DE3)pLysS
Purification: recombinant wild-type and mutant enzymes from Escherichia coli strain BL21(DE3)pLysS
Names used: AtGAD1

Su, L.; Huang, Y.; Wu, J. Enhanced production of recombinant Escherichia coli glutamate decarboxylase through optimization of induction strategy and addition of pyridoxine (2015), Biores. Technol., 198, 63-69 .
Organisms: Escherichia coli
Protein: gadB (P69910)
Natural substrates and products: L-glutamate -> 4-aminobutanoate + CO2
Cofactors: pyridoxal 5'-phosphate (dependent on)
Variants: enhanced production of recombinant Escherichia coli glutamate decarboxylase through optimization of induction strategy and addition of pyridoxine, different induction strategies are investigated, induction is optimal when the temperature is maintained at 30°C, the inducer lactose is fed at a rate of 0.2 g/l/h, and protein expression is induced when the cell density (OD600) reaches 50. Under these conditions, the GAD activity of 1273.8 U/ml is achieved. The supplementing the medium with 2 mM pyridoxine hydrochloride (PN), a cheap and stable PLP precursor, at the initiation of protein expression, and then again 10 h later, results in very high GAD activity of 3193.4 U/ml. Fed-batch cultivation in a 3.6-L fermentor at 37°C and pH 7.0
pH optimum: 4.8 (assay at)
Temperature optimum: 37 °C (assay at)
Cloning: gene gad, recombinant lactose-induced overexpression of enzyme GAD in Escherichia coli strain BL21(DE3)
Names used: GAD

Lee, J.Y.; Jeon, S.J. Characterization and immobilization on nickel-chelated Sepharose of a glutamate decarboxylase A from Lactobacillus brevis BH2 and its application for production of GABA (2014), Biosci. Biotechnol. Biochem., 78, 1656-1661 .
Organisms: Levilactobacillus brevis, Levilactobacillus brevis BH2
Protein: A7UMP3 (isolated from traditional Korean fermented food, kimchi) [Levilactobacillus brevis, Levilactobacillus brevis BH2]
Natural substrates and products: L-glutamate => 4-aminobutanoate + CO2 [Levilactobacillus brevis, Levilactobacillus brevis BH2]
Substrates and products: L-glutamate => 4-aminobutanoate + CO2 (irreversible alpha-decarboxylation of L-glutamate in the presence of a pyridoxal 5'-phosphate (PLP) as coenzyme) [Levilactobacillus brevis, Levilactobacillus brevis BH2]
Cofactors: pyridoxal 5'-phosphate [Levilactobacillus brevis]
Variants: immobilization of recombinant GadA on a nickel affinity Sepharose resin for usage in L-glutamate conversions in a packed-bed reactor, method evaluation. The immobilization yield of GadA on the resin reaches 95.8% when the conditions are as follows: coupling time of 1 h at 25°C in working buffer, containing 50 mM sodium acetate, pH 4.0, 50 mM ammonium sulfate, and 0.1 mM pyridoxal 5'-phosphate, and enzyme loading of 42 mgGadA/g wet resin [Levilactobacillus brevis]
Subunits: homodimer (2 * 53000, recombinant His-tagged enzyme, SDS-PAGE) [Levilactobacillus brevis]
Molecular weight: 110000 Da (sedimentation equilibrium analytical centrifugation) [Levilactobacillus brevis]
pH optimum: 4 (optimum pH of recombinant free and immobilized enzyme) [Levilactobacillus brevis]
Temperature optimum: 50 °C (optimum temperature of recombinant free enzyme) [Levilactobacillus brevis]; 55 °C (optimum temperature of recombinant immobilized enzyme) [Levilactobacillus brevis]
Thermal stability: 65 °C (the recombinant immobilized enzyme retains about 70% of its initial activity after incubation for 1 h, while the recombinant free enzyme loses all activity) [Levilactobacillus brevis]
Cloning: gene gadA, recombinant expression of His6-tagged enzyme in Escherichia coli strain BL21-CodonPlus (DE3) [Levilactobacillus brevis]
Purification: recombinant His6-tagged enzyme from Escherichia coli strain BL21-CodonPlus (DE3) by nickel affinity chromatography, elution with imidazol and ammonium szúlfate in the buffer, followed by ultrafiltration and dialysis [Levilactobacillus brevis]
Names used: GadA [Levilactobacillus brevis]; glutamate decarboxylase A [Levilactobacillus brevis]

Vo, T.; Pham, V.; Ko, J.; Lee, S.; Park, S.; Hong, S. Improvement of gamma-amino butyric acid production by an overexpression of glutamate decarboxylase from Pyrococcus horikoshii in Escherichia coli (2014), Biotechnol. Bioprocess Eng., 19, 327-331 .
Organisms: Pyrococcus horikoshii
Natural substrates and products: L-glutamate -> 4-aminobutanoate + CO2
Cofactors: pyridoxal 5'-phosphate
Variants: improvement of gamma-amino butyric acid production by an overexpression of glutamate decarboxylase from Pyrococcus horikoshii in Escherichia coli, optimization of GABA production method, overview. The highest final GABA concentration, 5.07 g/l, is obtained from 10 g/l of monosodium glutamate with a GABA yield of 83% at 30ºC and pH 3.5. When Pyrococcus horikoshii glutamate decarboxylase is introduced into a GABA aminotransferase knockout Escherichia coli XBT strain, 5.69 g/l of GABA is produced with a GABA yield of 93%
pH optimum: 3.5 (recombinant enzyme in Escherichia coli)
Temperature optimum: 30 °C (recombinant enzyme in Escherichia coli)
Cloning: gene gadB, recombinant expression in GABA aminotransferase-knockout Escherichia coli strain XBT from plasmid pHBP, subcloning in Escherichia coli strain XL-1 Blue
Names used: GAD; GadB

Liu, Q.; Cheng, H.; Ma, X.; Xu, N.; Liu, J.; Ma, Y. Expression, characterization and mutagenesis of a novel glutamate decarboxylase from Bacillus megaterium (2016), Biotechnol. Lett., 38, 1107-1113 .
Organisms: Priestia megaterium, Priestia megaterium CICC10055
Protein: A0A0U3JTC9 [Priestia megaterium, Priestia megaterium CICC10055]
Natural substrates and products: L-glutamate -> 4-aminobutanoate + CO2 [Priestia megaterium, Priestia megaterium CICC10055]
Substrates and products: L-glutamate -> 4-aminobutanoate + CO2 (BmGAD can catalyze transformation of glutamate to GABA with a conversion rate of 28.5% (mol/mol) in 4 h at 30°C) [Priestia megaterium, Priestia megaterium CICC10055]
Cofactors: pyridoxal 5'-phosphate (best at 0.1 mM) [Priestia megaterium]
Metals and ions: Na+, Ca2+, Co2+ and Mn2+ have no effect on the activity of BmGAD at 2 mM [Priestia megaterium]
Inhibitors (-): Ca2+ (about 5% inhibition at 2 mM) [Priestia megaterium]; Cu2+ (almost complete inhibition at 2 mM) [Priestia megaterium]; Fe2+ (50% inhibition at 2 mM) [Priestia megaterium]; Fe3+ (85% inhibition at 2 mM) [Priestia megaterium]; Zn2+ (about 20% inhibition at 2 mM) [Priestia megaterium]
KM: 8.1 mM for L-glutamate (recombinant wild-type enzyme, pH 5.0, 50°C) [Priestia megaterium]; 9.2 mM for L-glutamate (recombinant mutant H467A, pH 5.0, 50°C) [Priestia megaterium]; 18 mM for L-glutamate (recombinant mutant E294R, pH 5.0, 50°C) [Priestia megaterium]
Specific activity: 59 µmol/min/mg (purified recombinant wild-type enzyme, pH 6.0, 50°C) [Priestia megaterium]; 148 µmol/min/mg (purified recombinant wild-type enzyme, pH 5.0, 50°C) [Priestia megaterium]
Variants: D231R (site-directed mutagenesis, the mutation leads to significant decreases in BmGAD protein levels) [Priestia megaterium]; D38K (site-directed mutagenesis) [Priestia megaterium]; D92A (site-directed mutagenesis, active site mutant, shows reduced activity at pH 5.0 compared to wild-type GAD) [Priestia megaterium]; E179K (site-directed mutagenesis, the mutant shows a slight higher activity compared to wild-type GAD in the pH range from pH 5.0-5.5, the activity of decreases sharply at values above pH 5.5) [Priestia megaterium]; E294R (site-directed mutagenesis, the mutant increased activity of 119% compared to wild-type and shows a higher Vmax value than that of wild-type with 210 U/mg at pH 5.0 and 50°C) [Priestia megaterium]; H467A (site-directed mutagenesis, the mutant increased activity of 118% compared to wild-type and shows a higher Vmax value than that of wild-type with 180 U/mg at pH 5.0 and 50°C) [Priestia megaterium]; a constructed mutant DELTA466-467 shows reduced activity at pH 5.0 compared to wild-type GAD [Priestia megaterium]
Subunits: x * 53000-55000, recombinant His-tagged enzyme, SDS-PAGE [Priestia megaterium]
pH optimum: 5 (recombinant enzyme) [Priestia megaterium]
pH range: effect of pH on enzymatic activities of recombinant wild-type and mutant BmGADs, overview [Priestia megaterium]; 4-6.2 (activity range, inactive below and above, profile overview) [Priestia megaterium]
Temperature optimum: 50 °C (recombinant enzyme) [Priestia megaterium]
Temperature range: 40-65 °C (over 50% of maximal activity within this range, profile overview) [Priestia megaterium]
pH stability: 4-7 (purified recombinant BmGAD, stable at around pH 7.0, but retains only 66 % activity of its initial activity after incubation for 6 h at pH 4.0) [Priestia megaterium]
Cloning: gene gad, cloned from genomic DNA, DNA and amino acid sequence determination and analysis, sequence comparisons, recombinant expression of His-tagged wild-type and mutant enzymes in Escherichia coli strain BL21(DE3), subcloning in Escherichia coli strain DH5alpha [Priestia megaterium]
Purification: recombinant His-tagged wild-type and mutant enzymes from Escherichia coli strain BL21(DE3) by nickel affinity chromatography and ultrafiltration [Priestia megaterium]
Application: synthesis (the unusual high activity of BmGAD at pH 6 makes it an attractive GABA-producing candidate in industrial application) [Priestia megaterium]
Names used: BmGAD [Priestia megaterium]; GAD [Priestia megaterium]

Kariminik, A.; Saeidi, M.; Parsia, P. Cloning and expression of rice glutamate decarboxylase (GAD) in Escherichia coli (2017), Cell. Mol. Biol. (Noisy-le-grand), 63, 106-108 .
Organisms: Oryza sativa
Natural substrates and products: L-glutamate -> 4-aminobutanoate + CO2
Cofactors: pyridoxal 5'-phosphate
Variants: method evaluation for production of plant enzyme in bacteria at industrial scale
Cloning: IPTG-induced functional recombinant expression of His-tagged Oryza sativa GAD isozymes in Escherichia coli strain MC1061 at 28°C and 37°C, method optimization
Purification: recombinant His-tagged Oryza sativa GAD isozymes from Escherichia coli strain MC1061 by nickel affinity chromatography wih varying concentrations of imidazole, best at 100 mM
Names used: GAD

Tavakoli, Y.; Esmaeili, A.; Saber, H. Increasing thermal stability and catalytic activity of glutamate decarboxylase in E. coli an in silico study (2016), Comput. Biol. Chem., 64, 74-81 .
Organisms: Escherichia coli
Protein: gadA (P69908)
Natural substrates and products: L-glutamate => 4-aminobutanoate + CO2
Cofactors: pyridoxal 5'-phosphate
Inhibitors (-): the C-terminal domain by entrancing into the active site is responsible for autoinhibition of the enzyme at neutral pH
Function: molecular modelling of the active site, docking study, using the crystal structure of isoform A of Escherichia coli GAD (GADA) in complex with glutarate (as glutamate analogue) and pyridoxal 5'-phosphate, PDB ID 1XEY; physiological function (in the GABA synthesis pathway GAD produces GABA from L-glutamate by promoting irreversible alpha-decarboxylation reaction as the most important and rate-limiting step)
Localisation: cytoplasm
Variants: A408F (virtual point mutation, modelling); D304A (virtual point mutation, modelling); D304C (virtual point mutation, modelling); D304I (virtual point mutation, modelling); D304M (virtual point mutation, modelling); D304P (virtual point mutation, modelling); D304S (virtual point mutation, modelling); D304T (virtual point mutation, modelling); D304V (virtual point mutation, modelling); I164D (virtual point mutation, modelling); I164E (virtual point mutation, modelling); I164L (virtual point mutation, modelling); I164P (virtual point mutation, modelling); I164Q (virtual point mutation, modelling); I164R (virtual point mutation, modelling); K168F (virtual point mutation, modelling); K168I (virtual point mutation, modelling); K168L (virtual point mutation, modelling); K87F (virtual point mutation, modelling); K87W (virtual point mutation, modelling); K87Y (virtual point mutation, modelling); L60F (virtual point mutation, modelling); L60W (virtual point mutation, modelling); point mutation is performed virtually in the active site of the Escherichia coli GAD in order to increase thermal stability and catalytic activity of the enzyme, overview. Molecular modelling results indicate that performing mutation separately at positions 164, 302, 304, 393, 396, 398 and 410 increase binding affinity to substrate. The enzyme is predicted to be more thermostable in all 7 mutants based on DDG value. Stabilizing mutations in the active site based on DDG value, and binding energy levels, overview. Cavity volume change analysis for selected mutants; N302A (virtual point mutation, modelling); N302C (virtual point mutation, modelling); N302F (virtual point mutation, modelling); N302I (virtual point mutation, modelling); N302L (virtual point mutation, modelling); N302M (virtual point mutation, modelling); N302P (virtual point mutation, modelling); N302S (virtual point mutation, modelling); N302T (virtual point mutation, modelling); N302V (virtual point mutation, modelling); N316F (virtual point mutation, modelling); N316W (virtual point mutation, modelling); N316Y (virtual point mutation, modelling); N83P (virtual point mutation, modelling); N83W (virtual point mutation, modelling); Q309C (virtual point mutation, modelling); Q309I (virtual point mutation, modelling); Q309K (virtual point mutation, modelling); Q309R (virtual point mutation, modelling); Q309S (virtual point mutation, modelling); Q309T (virtual point mutation, modelling); Q309V (virtual point mutation, modelling); R319F (virtual point mutation, modelling); R319I (virtual point mutation, modelling); R319L (virtual point mutation, modelling); R319M (virtual point mutation, modelling); R319W (virtual point mutation, modelling); R319Y (virtual point mutation, modelling); R398F (virtual point mutation, modelling); R398I (virtual point mutation, modelling); R398L (virtual point mutation, modelling); R398M (virtual point mutation, modelling); R398W (virtual point mutation, modelling); R398Y (virtual point mutation, modelling); S246C (virtual point mutation, modelling); S246F (virtual point mutation, modelling); S246I (virtual point mutation, modelling); S246L (virtual point mutation, modelling); S246M (virtual point mutation, modelling); S246V (virtual point mutation, modelling); S246W (virtual point mutation, modelling); S246Y (virtual point mutation, modelling); S396C (virtual point mutation, modelling); S396F (virtual point mutation, modelling); S396I (virtual point mutation, modelling); S396L (virtual point mutation, modelling); S396M (virtual point mutation, modelling); S396R (virtual point mutation, modelling); S396V (virtual point mutation, modelling); S396W (virtual point mutation, modelling); S396Y (virtual point mutation, modelling); T214F (virtual point mutation, modelling); T214L (virtual point mutation, modelling); T410P (virtual point mutation, modelling); T410V (virtual point mutation, modelling); Y393E (virtual point mutation, modelling); Y393K (virtual point mutation, modelling)
Variants: Y393Q (virtual point mutation, modelling); Y393R (virtual point mutation, modelling)
Subunits: homohexamer (a trimer of dimers); Escherichia coli GAD forms a hexamer at acidic pH which consists of three functional dimers. In each dimer there are some special residues from both subunits that contribute in the formation of potential active sites and promote the interaction between the enzyme, cofactor and substrate. The N- and C-terminal domains of each subunit play an important role in conformational changes through pH shift. These conformational changes lead to activation of the enzyme at acidic pH and vice versa. The N-terminal residues involve in dimerization and subsequent migration of GAD to cytoplasmic site of the inner. The C-terminal domain by entrancing into the active site is also responsible for autoinhibition of the enzyme at neutral pH
Names used: GAD; GadA